Reaction: diphosphate + Hexadecenoyl-ACP + AMP = ATP + ACP + hexadecenoate
Not balanced or not checked.
Compounds:
- diphosphate (MNXM11; chebi:33019), HO7P2, charge -3, SMILES [H]OP(=O)([O-])OP(=O)([O-])[O-]
- Hexadecenoyl-ACP (MNXM162372; seedM:cpd15239)
- AMP (MNXM728294; chebi:456215), C10H12N5O7P, charge -2, SMILES NC1=NC=NC2=C1N=CN2[C@@H]1O[C@H](COP(=O)([O-])[O-])[C@@H](O)[C@H]1O
- ATP (MNXM3; chebi:30616), C10H12N5O13P3, charge -4, SMILES NC1=NC=NC2=C1N=CN2[C@@H]1O[C@H](COP(=O)([O-])OP(=O)([O-])OP(=O)([O-])[O-])[C@@H](O)[C@H]1O
- ACP (MNXM740696; seedM:cpd11493)
- hexadecenoate (MNXM900; seedM:cpd15237)

The same reaction in each source database:
- ModelSEED: ATP + ACP + hexadecenoate = PPi + AMP + 2 H+ + Hexadecenoyl-ACP

Names: acyl-[acyl-carrier-protein] synthetase  (n-C16:1); AACPS4; acyl-[acyl-carrier-protein] synthetase (n-C16:1); long-chain-fatty-acid-[acyl-carrier-protein] ligase (16:1(9Z)); R_AACPS4; long-chain-fatty-acid--[acyl-carrier-protein] ligase
EC numbers: 6.2.1.20 (long-chain-fatty-acid--[acyl-carrier-protein] ligase)
Source identifiers: ModelSEED rxn08017, ModelSEED rxn34743
MetaNetX MNXR135718
